Glycerophospholipid metabolism in Coxiella burnetii (strain CbuK_Q154) (Coxiella burnetii (strain Q154))

Class: Membrane lipid metabolism

Member: Glycerol-3-phosphate dehydrogenase [NAD(P)+], gene gpsA (CbuK_1746), UniProt B6J4L3, EC 1.1.1.94
  dihydroxyacetone phosphate + NADH + H(+) => sn-glycerol 3-phosphate + NAD(+) [RHEA:11092]
  dihydroxyacetone phosphate + NADPH + H(+) => sn-glycerol 3-phosphate + NADP(+) [RHEA:11096]
  Location: Cytoplasm
  Function: Catalyzes the reduction of the glycolytic intermediate dihydroxyacetone phosphate (DHAP) to sn-glycerol 3-phosphate (G3P), the key precursor for phospholipid synthesis.
  Evidence for the pathway: by sequence model
